L-lysyl-[protein] + 2-oxoglutarate + O2 = (5S)-5-hydroxy-L-lysyl-[protein] + succinate + CO2
Rhea reaction RHEA:58360

Left side:
- L-lysyl-[protein]: GENERIC:9752; reactive part L-lysine residue (CHEBI:29969)
- 2-oxoglutarate [2-oxoglutarate(2−)]: CHEBI:16810; formula C5H4O5, charge -2; SMILES O=C([O-])CCC(=O)C(=O)[O-]
- O2 [dioxygen]: CHEBI:15379; formula O2, charge 0; SMILES O=O
Right side:
- (5S)-5-hydroxy-L-lysyl-[protein]: GENERIC:15144; reactive part (5S)-5-hydroxy-L-lysine residue (CHEBI:141843)
- succinate [succinate(2−)]: CHEBI:30031; formula C4H4O4, charge -2; SMILES O=C([O-])CCC(=O)[O-]
- CO2 [carbon dioxide]: CHEBI:16526; formula CO2, charge 0; SMILES O=C=O
Reaction SMILES (left to right): *N[C@@H](CCCC[NH3+])C(*)=O.O=C([O-])CCC(=O)C(=O)[O-].O=O>>*N[C@@H](CC[C@H](O)C[NH3+])C(*)=O.O=C([O-])CCC(=O)[O-].O=C=O
Status: approved, chemically balanced.
Gene Ontology function: GO:0070815 peptidyl-lysine 5-dioxygenase activity

Enzymes curated in Swiss-Prot (9 proteins, 8 organisms):
- Homo sapiens (Human): JMJD6, Bifunctional arginine demethylase and lysyl-hydroxylase JMJD6 (Q6NYC1; experimental; PMID:19574390, PMID:20684070, PMID:22189873)
- Bos taurus (Bovine): JMJD6, Bifunctional arginine demethylase and lysyl-hydroxylase JMJD6 (Q58DS6; by similarity)
- Danio rerio (Zebrafish) (Brachydanio rerio): jmjd6, Bifunctional arginine demethylase and lysyl-hydroxylase JMJD6 (Q6PFM0; by similarity)
- Gallus gallus (Chicken): JMJD6, Bifunctional arginine demethylase and lysyl-hydroxylase JMJD6 (Q5ZMK5; by similarity)
- Mus musculus (Mouse): Jmjd6, Bifunctional arginine demethylase and lysyl-hydroxylase JMJD6 (Q9ERI5; by similarity)
- Pongo abelii (Sumatran orangutan) (Pongo pygmaeus abelii): JMJD6, Bifunctional arginine demethylase and lysyl-hydroxylase JMJD6 (Q5R6G2; by similarity)
- Rattus norvegicus (Rat): Jmjd6, Bifunctional arginine demethylase and lysyl-hydroxylase JMJD6 (Q6AYK2; by similarity)
- Xenopus laevis (African clawed frog): jmjd6-a, Bifunctional arginine demethylase and lysyl-hydroxylase JMJD6-A (Q6GND3; by similarity); jmjd6-b, Bifunctional arginine demethylase and lysyl-hydroxylase JMJD6-B (Q7ZX37; by similarity)

Literature: PMID:22238144, PMID:17947579, PMID:27309310, PMID:22189873
